Automatic matches of the figure's words to Homo sapiens gene names (unchecked): MMP9, MMP2, CCN2, TNC, GSC

Caption: The roles of TNC in glioma neovascularization. On the one hand, TNC blocks YAP signaling and endothelial cell behavior through direct contact. On the other hand, TNC induces ephrin-B2 and a pro-angiogenic secretome in glioblastoma cells. In addition, TNC activates AKT/MMP2/MMP9 axis and further promotes vasculogenic mimicry in glioma. Moreover, TNC-ephrinB2-ephB4 signaling pathway supports GSCs differentiation into endothelial cells. YAP, Yes-associated protein; MMP, matrix metalloproteinase.
Paper: Matricellular protein tenascin C: Implications in glioma progression, gliomagenesis, and treatment. Zaixiang Fu, et al. Front Oncol. 2022;12:971462. PMC9413079, F3
Pathway figure: Matricellular protein tenascin C: Implications in glioma progression, gliomagenesis, and treatment
